TRAT1: pathway-derived functional interactions
Reactome functional interaction network. Organism: Homo sapiens.

TRAT1 is acted on by [activation] IL1RAP, IL1RL1, IL33, IRAK1, IRAK4, MYD88, TRAF6.
TRAT1 is functionally linked, without direction, to [same complex, shared input] PIK3CA, PIK3CB, PIK3R1, PIK3R2.